A drug

Properties
Formula: (C13H13N3O3)2. H2O
Exact mass: 536.2019
Mol weight: 536.54

Efficacy
Antineoplastic, Immunomodulator, TNF-alpha inhibitor

Targets
TNF (TNFA, TNFSF2)

Pathways of the targets
Cytokine-cytokine receptor interaction (hsa04060)
NF-kappa B signaling pathway (hsa04064)
Apoptosis (hsa04210)
Hematopoietic cell lineage (hsa04640)
Natural killer cell mediated cytotoxicity (hsa04650)
TNF signaling pathway (hsa04668)

Class
Antineoplastic
DG03350  Thalidomide derivative
Anti-inflammatory
DG01985  Disease modifying anti-rheumatic drug (DMARD)
DG01936  TNF inhibitor

Name of this drug: Lenalidomide hydrate (JAN)
KEGG drug D09813
Also called: Revlimid (TN)

Classification
Anatomical Therapeutic Chemical (ATC) classification > L ANTINEOPLASTIC AND IMMUNOMODULATING AGENTS > L04 IMMUNOSUPPRESSANTS > L04A IMMUNOSUPPRESSANTS > L04AX Other immunosuppressants > L04AX04 Lenalidomide
USP drug classification > Antineoplastics > Immunomodulatory Agents > Imides > Lenalidomide
Therapeutic category of drugs in Japan > 4  Agents affecting cellular function > 42  Antineoplastics > 429  Miscellaneous > 4291  Other Antitumors
Drug groups > Antineoplastic > DG03350  Thalidomide derivative > DG00744  Lenalidomide
Drug groups > Anti-inflammatory > DG01985  Disease modifying anti-rheumatic drug (DMARD) > DG01936  TNF inhibitor > DG00744  Lenalidomide
Drug classes > Immunological agent > DG01936  TNF inhibitor
Drug classes > Antirheumatic agent > DG01985  Disease modifying anti-rheumatic drug (DMARD)
Target-based classification of drugs > Signaling molecules and receptors > Cytokines > Tumor necrosis factors > TNF (TNFA, TNFSF2)
New drug approvals in Europe [br08329.html] > European public assessment reports (EPAR) authorised medicine
New drug approvals in Japan [br08318.html] > Drugs with new active ingredients

Comment
Thalidomide derivative
Therapeutic category: 4291
ATC code: L04AX04
Chemical structure group: DG00744
Product (DG00744): D04687<JP/US> D09813<JP>

Cross-references
PubChem: 124490553
LigandBox: D09813
